lamellipodium
Organism: Homo sapiens
Source: Ramilowski location, location

Members (55):
ABI1, ABI2, APBB1IP, APC, ARAP3, ARHGAP31, ARHGEF6, ARHGEF7, CCDC88A, CDK5, CTTN, CYFIP1, DBNL, ENAH, EVL, FGD1, IGF2BP1, ILK, INPPL1, ITGB1, ITGB1BP1, ITSN1, KLHL2, MYLK, MYO10, NEDD9, NHS, NME2, NRBP1, PALLD, PARVB, PHACTR4, PKN2, PLCG1, PLEKHH2, PODXL, PPP1R9B, PSTPIP1, PTK2B, PTPN13, RAB3IP, RAC3, RAPH1, ROCK1, SCYL3, SH3RF1, SLC39A14, SPATA13, SRGAP2, SSH1
SWAP70, TESC, TIAM2, VIL1, WASF2